1-(11Z-eicosenoyl)-2-(9Z,12Z,15Z-octadecatrienoyl)-sn-glycero-3-phosphocholine (cpd25211) in ModelSEED biochemistry

formula C46H84NO8P, charge 0, mass 809.0; SMILES CC/C=C\C/C=C\C/C=C\CCCCCCCC(=O)O[C@H](COC(=O)CCCCCCCCC/C=C\CCCCCCCC)COP(=O)([O-])OCC[N+](C)(C)C; InChIKey NOWQIXJSMOBJLS-LMJTUUMUSA-N

Synonyms: 1-(11Z-icosenoyl)-2-(9Z,12Z,15Z-octadecatrienoyl)-sn-glycero-3-phosphocholine; 1-20:1-2-18:3-phosphatidylcholine; 20:1-18:3-PC; phosphatidylcholine (1-20:1-2-18:3)

MetaCyc CPD-8374

Formed in:
- H2O [inside] + ATP [inside] + 1-(11Z-eicosenoyl)-2-(9Z,12Z,15Z-octadecatrienoyl)-sn-glycero-3-phosphocholine [inside] => ADP [inside] + Phosphate [inside] + H+ [inside] + 1-(11Z-eicosenoyl)-2-(9Z,12Z,15Z-octadecatrienoyl)-sn-glycero-3-phosphocholine [outside] (rxn18302, EC 3.6.3.1)